Subunit: CSH2
Organism: Homo sapiens

Complexes listed under this subunit:
- CSH1, CSH2 [Guide2Pharma, hu.MAP]